NRP1+PLXND1
Organism: Homo sapiens
Identifier: complex of O14786_Q9Y4D7

Regulation collected from pathway and interaction resources:
SEMA3C (Semaphorin-3C) acts on NRP1+PLXND1 [ICELLNET; PMID 26194913]

Intercellular roles and location: adhesion, cell adhesion, cell surface, extracellular, plasma membrane, plasma membrane transmembrane, receptor, transmembrane